N,N,N',N'-tetrakis(2-pyridylmethyl)ethylenediamine
organism not stated, Comparative Toxicogenomics Database, MeSH C044387

N,N,N',N'-tetrakis(2-pyridylmethyl)ethylenediamine results in decreased expression of mRNA:
- UCHL1 (PMID 18616865)

N,N,N',N'-tetrakis(2-pyridylmethyl)ethylenediamine results in decreased expression of protein:
- UCHL1 (PMID 18616865)

Interactions in context:
- N,N,N',N'-tetrakis(2-pyridylmethyl)ethylenediamine inhibits the reaction [Morphine results in increased phosphorylation of GSK3B protein] (PMID 19966058)
- Zinc Sulfate inhibits the reaction [N,N,N',N'-tetrakis(2-pyridylmethyl)ethylenediamine results in decreased expression of UCHL1 mRNA] (PMID 18616865)
- Zinc Sulfate inhibits the reaction [N,N,N',N'-tetrakis(2-pyridylmethyl)ethylenediamine results in decreased expression of UCHL1 protein] (PMID 18616865)
